Organism: Homo sapiens

Regulation collected from pathway and interaction resources:
1. AR (Androgen receptor) regulates transcription of [this gene product] [HTRIdb; PMID 20610535]
2. E2F4 (Transcription factor E2F4) regulates transcription of [this gene product] [HTRIdb; PMID 17531812]
3. 1001 acts on [this gene product] [Guide2Pharma; PMID 11459929, 17038507, 18524885, 18602830, 19725810, 22073124]
4. 5610 acts on [this gene product] [Guide2Pharma; PMID 11459929, 17038507, 18524885, 19725810, 19892733, 22073124]

Intercellular roles and location: cell surface, intracellular, plasma membrane, receptor, transmembrane

Target: TAAR1
Identifier: Q96RJ0
Protein name: Trace amine-associated receptor 1